GABA-A receptor, alpha2-beta3-gamma2
Organism: Mus musculus
Complex Portal accession: CPX-2985
Also called: GABA-A receptor alpha2-beta3-gamma2; Gamma-aminobutyric acid (GABA-A) receptor; GABRA2-GABRB3-GABRG2 receptor; GABA-A (a2-b3-g2) receptor
Assembly: Heteropentamer

Ligand-gated chloride channel which acts as the main driver of fast inhibitory neurotransmission in the nervous system. GABA (CHEBI:16865), the major inhibitory neurotransmitter in the vertebrate brain, mediates neuronal inhibition by binding to the GABA/benzodiazepine receptor and opening a chloride ion-selective pore. GABA-A receptors assemble in specific combinations of receptor subunits from a pool of nineteen in a cell-type specific manner, giving rise to receptors with distinct distributions and functions in both physiological and disease states. Their many allosteric sites, which bind compounds with anticonvulsant, anti-anxiety, analgesic, sedative and anaesthetic properties make GABA-A receptors attractive drug targets.

Properties: Receptor components comprise an extracellular domain (ECD) rich in beta-sheets, a transmembrane domain (TMD) consisting of four alpha helices, and two intracellular, unstructured loops; a short M1-2 and a longer M3-4 loop, connecting the alpha-helices. The ECDs harbor the sites for the natural agonist GABA and drugs, such as benzodiazepines, while the TMD hosts the binding site for allosteric modulators such as endogenous neurosteroids.

Gene Ontology: gamma-aminobutyric acid signaling pathway (GO:0007214); GABA-A receptor complex (GO:1902711); GABA-A receptor activity (GO:0004890); benzodiazepine receptor activity (GO:0008503); chloride channel activity (GO:0005254)

Components:
1. Gabrg2 (Gamma-aminobutyric acid receptor subunit gamma-2, UniProt P22723), 1 copy
2. Gabra2 (Gamma-aminobutyric acid receptor subunit alpha-2, UniProt P26048), 2 copies
3. Gabrb3 (Gamma-aminobutyric acid receptor subunit beta-3, UniProt P63080), 2 copies

Ligands: Gamma-aminobutyric acid (CHEBI:16865)
Rhea reactions: RHEA:29823
Evidence: biological system reconstruction evidence based on orthology evidence used in manual assertion (ECO:0005544)
References: PMID 18790874, PMID 34417930